Reaction: H2O + 4-Cyanophenyl-beta-D-galactopyranoside <-> beta-D-Galactose + 4-Cyanophenol (SABIO-RK)

Escherichia coli: beta-galactosidase (EC 3.2.1.23).
  - 4-Cyanophenyl-beta-D-galactopyranoside + H2O => beta-D-Galactose + 4-Cyanophenol; rate law Michaelis-Menten; pH 7.5, 25 °C; Km(4-Cyanophenyl-beta-D-galactopyranoside) 0.038 ± 0.001 M, kcat/Km(4-Cyanophenyl-beta-D-galactopyranoside) 875 M^-1 s^-1, kcat 34 s^-1
Escherichia coli: beta-galactosidase (EC 3.2.1.23), ebgA (P06864), ebgC (P0AC73), ebgA (P06864). Source: The catalytic consequences of experimental evolution. Transition-state structure during catalysis by the evolved beta-galactosidases of Escherichia coli (ebg enzymes) changed by a single mutational event (PMID 2505746).
  - 4-Cyanophenyl-beta-D-galactopyranoside + H2O => 4-Cyanophenol + beta-D-Galactose
  - H2O + 4-Cyanophenyl-beta-D-galactopyranoside => 4-Cyanophenol + beta-D-Galactose
  values for mutant epg_a, pH 7.5, 25.0 °C: Km(4-Cyanophenyl-beta-D-galactopyranoside) 0.00662 M, kcat(4-Cyanophenyl-beta-D-galactopyranoside) 9.7 s^-1
  values for mutant epg_b, pH 7.5, 25.0 °C: Km(4-Cyanophenyl-beta-D-galactopyranoside) 0.00045 M, kcat(4-Cyanophenyl-beta-D-galactopyranoside) 8.4 s^-1